Curated chemical-gene interactions, Comparative Toxicogenomics Database
Organism: Mus musculus

Interactions in context:
- TALDO1 gene mutant form results in increased abundance of the compound (PMID 19436114)

Effects on cell and tissue processes:
- [Doxorubicin affects ribose phosphate metabolic process] which results in decreased abundance of the compound, in Heart (PMID 36100043)

Compound: ribose-5-phosphate (MeSH C031626)
